yggSTU-rdgB-hemW
Escherichia coli K-12 MG1655, RegulonDB 14.5

Location: 3095098-3098403, forward strand
Promoter sequences: the transcription start is the capital letter

Genes in order:
1. yggS (b2951): PLP homeostasis protein
2. yggT (b2952): uncharacterized protein YggT
3. yggU (b2953): DUF167 domain-containing protein YggU
4. rdgB (b2954): dITP/XTP pyrophosphatase
5. hemW (b2955): heme chaperone HemW

Transcription units:
- yggS, yggT, yggU, rdgB, hemW. Weak evidence.
- rdgB, hemW, from promoter rdgBp (sigma32), start -61 from rdgB, sequence cgggttgccaaaagccaggtggtgattgaaaaaggcgaacttggccgccacaaacaaattAaaatcattaatccgcaacaa. Weak evidence, PMID 16818608.
